Data on one enzyme class from the literature (BRENDA) (part 2 of 5)
Reaction: an (S)-2-hydroxy carboxylate + O2 = a 2-oxo carboxylate + H2O2

Nakano, M.; Danowski, T.S. Crystalline mammalian L-amino acid oxidase from rat kidney mitochondria (1966), J. Biol. Chem., 241, 2075-2083.
Organisms: Rattus sp.
Natural substrates and products: DL-2-hydroxybutyrate + O2 -> 2-oxobutyrate + H2O2; DL-2-hydroxycaproate + O2 -> 2-oxocaproate + H2O2; DL-2-hydroxyisocaproate + O2 -> 2-oxoisocaproate + H2O2; DL-2-hydroxyisovalerate + O2 -> 2-oxoisovalerate + H2O2; DL-2-hydroxyvalerate + O2 -> 2-oxovalerate + H2O2; L-2-hydroxyisocaproate + O2 -> 2-oxoisocaproate + H2O2; L-alanine + O2 -> ? + H2O2 (low activity); L-isoleucine + O2 -> ? + H2O2 (low activity); L-lactate + O2 -> pyruvate + H2O2; L-leucine + O2 -> ? + H2O2 (highest activity); L-methionine + O2 -> ? + H2O2; L-phenylalanine + O2 -> ? + H2O2; L-tryptophan + O2 -> ? + H2O2; L-tyrosine + O2 -> ? + H2O2; L-valine + O2 -> ? + H2O2 (low activity)
Substrates and products: DL-3-indolelactate + O2 -> 3-indolepyruvate + H2O2; DL-3-methoxy-4-hydroxymandelate + 2,6-dichlorophenolindophenol -> (3-methoxy-4-hydroxyphenyl)pyruvate + reduced 2,6-dichlorophenolindophenol; DL-phenyllactate + O2 -> phenylpyruvate + H2O2; L-2-hydroxyphenyllactate + O2 -> ? + H2O2; L-mandelate + 2,6-dichlorophenolindophenol -> oxo(phenyl)acetic acid + reduced 2,6-dichlorophenolindophenol
Cofactors: FMN (2 mol FAD per mol enzyme)
KM: 4.68 mM for L-lactate
kcat: 0.433 s-1 for L-lactate
Localisation: mitochondrion
Source tissue: kidney
Molecular weight: 88900 Da (sedimentation equilibrium analysis)
pH optimum: 8 (oxidation of L-lactate); 8.7 (oxidation of L-leucine)
Purification: to crystalline state, chromatography and precipitation techniques

Robinson, J.C.; Keay, L.; Molinari, R.; Sizer, I.W. L-alpha-Hydroxy acid oxidases of hog renal cortex (1962), J. Biol. Chem., 237, 2001-2010.
Organisms: Sus scrofa
Substrates and products: DL-2-hydroxy-4-methylmercaptobutyrate + 2,6-dichlorophenolindophenol -> 2-oxo-4-methylmercaptobutyrate + reduced 2,6-dichlorophenolindophenol (good substrate for long chain oxidase, low activity for short chain oxidase); DL-2-hydroxybutyrate + 2,6-dichlorophenolindophenol -> 2-oxobutyrate + reduced 2,6-dichlorophenolindophenol (low activity for long chain oxidase, no activity for short chain oxidase); DL-2-hydroxycaproate + 2,6-dichlorophenolindophenol -> 2-oxocaproate + reduced 2,6-dichlorophenolindophenol (low activity for short chain oxidase, moderate activity for long chain oxidase); DL-2-hydroxydecanoate + 2,6-dichlorophenolindophenol -> 2-oxodecanoate + reduced 2,6-dichlorophenolindophenol (good substrate for long chain oxidase, traces of activity for short chain oxidase); DL-2-hydroxyisovalerate + 2,6-dichlorophenolindophenol -> 2-oxoisovalerate + reduced 2,6-dichlorophenolindophenol (no activity for short chain oxidase, moderate activity for long chain oxidase); DL-2-hydroxyoctanoate + 2,6-dichlorophenolindophenol -> 2-oxooctanoate + reduced 2,6-dichlorophenolindophenol (good substrate for long chain oxidase, no activity for short chain oxidase); DL-2-hydroxyvalerate + 2,6-dichlorophenolindophenol -> 2-oxovalerate + reduced 2,6-dichlorophenolindophenol (low activity for short chain oxidase, moderate activity for long chain oxidase); DL-3-indolelactate + 2,6-dichlorophenolindophenol -> 3-indolepyruvate + reduced 2,6-dichlorophenolindophenol (good substrate for long chain oxidase, no activity for short chain oxidase); DL-beta-phenyllactate + 2,6-dichlorophenolindophenol -> phenylpyruvate + reduced 2,6-dichlorophenolindophenol (no activity for short chain oxidase); DL-mandelate + 2,6-dichlorophenolindophenol -> oxo(phenyl)acetic acid + reduced 2,6-dichlorophenolindophenol (low activity); DL-p-hydroxy-beta-phenyllactate + 2,6-dichlorophenolindophenol -> (4-hydroxyphenyl)pyruvate + reduced 2,6-dichlorophenolindophenol (no activity for short chain oxidase); glycolate + 2,6-dichlorophenolindophenol -> glyoxylate + reduced 2,6-dichlorophenolindophenol (highest activity for short chain oxidase, no activity for long chain oxidase); L-2-hydroxy-beta-methylvalerate + 2,6-dichlorophenolindophenol -> 3-methyl-2-oxopentanoate + reduced 2,6-dichlorophenolindophenol (no activity for short chain oxidase); L-2-hydroxyisocaproate + O2 <=> 4-methyl-2-oxopentanoate + H2O2 (100% activity with long chain oxidase, 32% activity with short chain oxidase); L-lactate + 2,6-dichlorophenolindophenol -> pyruvate + reduced 2,6-dichlorophenolindophenol (very low activity); L-phenyllactate + 2,6-dichlorophenolindophenol -> phenylpyruvate + reduced 2,6-dichlorophenolindophenol
Cofactors: FMN
Activators (+): EDTA (slight activation for short and long chain oxidases)
Inhibitors (-): 2-Hydroxybutyrate (long chain oxidase, 13-17% inhibition at 17 mM); 4-chloromercuribenzoate (long chain oxidase, 29-42% inhibition at 0.001 mM, short chain oxidase: 70-75% inhibition at 0.001 mM); Atebrin (long chain oxidase, 72-76% inhibition at 1 mM, short chain oxidase: 68-76% inhibition at 1 mM); Cu2+ (short chain oxidase: 86% inhibition at 0.1 mM); DL-beta-Phenyllactate (short chain oxidase: 10% inhibition of glycolate oxidation, 81% inhibition of L-2-hydroxisocaproate oxidation at 10 mM); DL-Lipoate (long chain oxidase, 35% inhibition at 0.24 mM, short chain oxidase: 46-52% inhibition at 0.01 mM); iodoacetate (long chain oxidase, 31-36% inhibition at 0.1 mM, short chain oxidase: no inhibition); L-leucine (9-12% inhibition at 33 mM); L-phenylalanine (long chain oxidase, 43% inhibition at 33 mM); o-Iodosobenzoate (long chain oxidase, 95-100% inhibition at 0.1 mM, short chain oxidase: no inhibition)
Ki: 2.5 mM for Phenyllactate (competitive)
KM: 0.31 mM for glycolate (short chain oxidase); 0.68 mM for L-2-Hydroxyisocaproate (short chain oxidase); 0.68 mM for L-2-Hydroxyisocaproate (short chain oxidase, at pH 6.0 and 37°C); 2.2 mM for L-beta-Phenyllactate (long chain oxidase); 2.4 mM for L-2-hydroxy-beta-methylvalerate (long chain oxidase); 2.5 mM for L-2-Hydroxyisocaproate (long chain oxidase); 2.5 mM for L-2-Hydroxyisocaproate (long chain oxidase, at pH 6.0 and 37°C); 16 mM for L-lactate (short chain oxidase)
Localisation: microsome; mitochondrion
Source tissue: kidney (two forms: long chain oxidase, short chain oxidase)
pH optimum: 7.7 (short chain oxidase); 7.9 (long chain oxidase)
Stability: long chain oxidase stable at -20°C, short chain oxidase stable at -20°C for several months
Purification: to homogeneity, chromatography techniques, 2 distinct forms

Frigerioo, N.A.; Harbury, H.A. Preparation and some properties of crystalline glycolic acid oxidase of spinach (1958), J. Biol. Chem., 231, 135-157.
Organisms: Spinacia oleracea
Natural substrates and products: glycolate + O2 -> glyoxylate + H2O2
Cofactors: FMN
Inhibitors (-): 4-chloromercuribenzoate (inhibition at 50 mM); iodoacetamide (inhibition at 50 mM); iodoacetate (inhibition at 50 mM)
Source tissue: leaf
Storage: -5°C, 3.2 M ammonium sulfate, pH 8.3, 0.002 M FMN
Purification: to crystalline state, precipitation techniques

Kun, E.; Dechary, J.M.; Pitot, H.C. The oxidation of glycolic acid by a liver enzyme (1954), J. Biol. Chem., 210, 269-280.
Organisms: Rattus sp.
Natural substrates and products: D-lactate + O2 -> pyruvate + H2O2 (traces of activity); glycolate + O2 -> glyoxylate + H2O2
Inhibitors (-): benzaldehyde (50% inhibition at 2 mM); Cu2+ (50% inhibition at 0.2 mM); diphenylglycolic acid (50% inhibition at 52 mM, competitive); hydroxylamine (50% inhibition at 5 mM, competitive)
KM: 2.1 mM for glycolate
Source tissue: liver
pH optimum: 8.8
Purification: near homogeneity, precipitation techniques

Streitenberger, S.A.; Lopez-Mas, J.A.; Sanchez-Ferrer, A.; Garcia-Carmona, F. Use of dye affinity chromatography for the purification of Aerococcus viridans lactate oxidase (2002), Biotechnol. Prog., 18, 657-659.
Organisms: Aerococcus viridans
Natural substrates and products: (S)-lactate + O2; comment, then products: no decarboxylation pyruvate + H2O2
Substrates and products: (S)-lactate + O2 no decarboxylation; products: pyruvate + H2O2
Cofactors: FMN
Subunits: tetramer 4 * 48200, SDS-PAGE
Molecular weight: 48200 4 * 48200, SDS-PAGE; 187300 gel filtration
Purification: purification via dye affinity chromatography
KM (mM): 0.157 (S)-lactate at pH 7
Organism: strain ATCC 11563
pH Optimum: 7

Streitenberger, S.A.; Lopez-Mas, J.A.; Sanchez-Ferrer, A.; Garcia-Carmona, F. Non-linear slow-binding inhibition of Aerococcus viridans lactate oxidase by Cibacron Blue 3GA (2001), J. Enzyme Inhib., 16, 301-312.
Organisms: Aerococcus viridans
Natural substrates and products: (S)-lactate + O2 -> pyruvate + H2O2 (no decarboxylation)
Cofactors: FMN
Inhibitors (-): (R)-lactate (at pH 7.0); 2-Hydroxybutyrate (at pH 7.0); Cibacron blue 3GA (at a concentration higher than 0.001 mM is a normal competitive inhibitor, at concentrations below 0.001 mM the inhibition is time-, dye- and pH-dependent); glycolate; L-Mandelate (at pH 7.0); oxalate (at pH 7.0)
Ki: 0.00169 mM for Cibacron blue 3GA (at pH 6.0); 0.3 mM for L-Mandelate (at pH 7.0); 0.317 mM for glycolate (at pH 7.0); 0.317 mM for 2-hydroxy butyrate (at pH 7.0); 0.5 mM for oxalate (at pH 7.0); 9.04 mM for (R)-lactate (at pH 7.0)
KM: 0.175 mM for (S)-lactate
Subunits: tetramer (4 * 48200, SDS-PAGE)
Molecular weight: 48200 Da (4 * 48200, SDS-PAGE); 187300 Da (gel filtration)
pH optimum: 7
Application: medicine (enzyme is used in clinical chemistry for the determination of (S)-lactate in blood in some pathological diseases such as diabetes, heart diseases and shock syndrome)

Yorita, K.; Matsuoka, T.; Misaki, H.; Massey, V. Interaction of two arginine residues in lactate oxidase with the enzyme flavin: Conversion of FMN to 8-formyl-FMN (2000), Proc. Natl. Acad. Sci. USA, 97, 13039-13044.
Organisms: Aerococcus viridans
Cofactors: FMN
KM: 0.029 mM for O2 (R181K mutant); 0.03 mM for O2 (R181M mutant); 0.16 mM for O2 (wild-type); 0.94 mM for (S)-lactate (wild-type); 7.5 mM for (S)-lactate (R181K mutant); 103 mM for (S)-lactate (R181M mutant)
Variants: R181K (less active than wild-type); R181K/R268K (no activity); R181M (less active than wild-type); R268K (no activity)

Morimoto, Y.; Yorita, K.; Aki, K.; Misaki, H.; Massey, V. L-Lactate oxidase from Aerococcus viridans crystallized as an octamer. Preliminary X-ray studies (1998), Biochimie, 80, 309-312.
Organisms: Aerococcus viridans
Cofactors: FMN
Crystal structure: 3.0 A resolution, octamer with non-crystallographic two- and four-fold axes

Yorita, K.; Janko, K.; Aki, K.; Ghisla, S.; Palfey, B.A.; Massey, V. On the reaction mechanism of L-lactate oxidase: quantitative structure-activity analysis of the reaction with para-substituted L-mandelates (1997), Proc. Natl. Acad. Sci. USA, 94, 9590-9595.
Organisms: Aerococcus viridans
Substrates and products: DL-mandelate + O2 -> phenylglyoxylic acid + H2O2 (the step involving the removal of the alpha-hydrogen is rate-limiting, A95G-mutant is also reactive); DL-p-hydroxymandelate + O2 -> ? (the step involving the removal of the alpha-hydrogen is rate-limiting, A95G-mutant is also reactive); L-4-chloromandelate + O2 -> ? (the step involving the removal of the alpha-hydrogen is rate-limiting, A95G-mutant is also reactive); L-4-fluoromandelate + O2 -> ? (the step involving the removal of the alpha-hydrogen is rate-limiting, A95G-mutant is also reactive); L-4-methoxymandelate + O2 -> ? (the step involving the removal of the alpha-hydrogen is rate-limiting, A95G-mutant is also reactive); L-4-methylmandelate + O2 -> ? (the step involving the removal of the alpha-hydrogen is rate-limiting, A95G-mutant is also reactive); L-4-nitromandelate + O2 -> ? (the step involving the removal of the alpha-hydrogen is rate-limiting, A95G-mutant is also reactive); L-4-trifluoromethylmandelate + O2 -> ? (the step involving the removal of the alpha-hydrogen is rate-limiting, A95G-mutant is also reactive); L-mandelate + O2 -> ? (the step involving the removal of the alpha-hydrogen is rate-limiting, A95G-mutant is also reactive)
KM: reduction rate constants and dissociation constants for reaction of lactate oxidases with alpha-1H- and alpha-2H-para-substituted mandelates
kcat: reduction rate constants and dissociation constants for reaction of lactate oxidases with alpha-1H- and alpha-2H-para-substituted mandelates
Variants: A95G (enhanced activity with bulky substrates, increase in the reduction rate constants with substrates having a bulky alpha-substituent such as mandelate, when compared with wild-type enzyme)
pH optimum: 7 (assay at)
Temperature optimum: 25 °C (assay at)

Sztajer, H.; Wang, W.; Luensdorf, H.; Stocker, A.; Schmid, R.D. Purification and some properties of a novel microbial lactate oxidase (1996), Appl. Microbiol. Biotechnol., 45, 600-606.
Organisms: Geotrichum candidum
Natural substrates and products: (S)-lactate + O2 -> pyruvate + H2O2
Cofactors: FMN (0.125 mol 5'-FMN per monomer, not covalently bound)
KM: 3.6 mM for (S)-lactate
Specific activity: 60.7 µmol/min/mg
Subunits: octamer (8 * 50000, transmission electron microscopy analysis and SDS-PAGE)
Molecular weight: 50000 Da (8 * 50000, transmission electron microscopy analysis and SDS-PAGE); 400000 Da (native PAGE)
pH stability: 8-11 (stable for 15 min at 30°C)
Stability: addition of 0.03 mM FMN increases the stability about 30% after 10 d of storage; addition of MnCl2, Dextran 500000, glycerol or octyl glucopyranoside increase stability after 10 d of incubation at 4°C, HgCl2 and SDS destabilizes

Maeda-Yorita, K.; Aki, K.; Sagai, H.; Misaki, H.; Massey, V. L-Lactate oxidase and L-lactate monooxygenase: mechanistic variations on a common structural theme (1995), Biochimie, 77, 631-642.
Organisms: Aerococcus viridans
Substrates and products: L-lactate + O2 -> pyruvate + H2O2
Cofactors: FMN (flavoprotein)
KM: 0.022 mM for O2 (4°C, pH 7); 0.16 mM for O2 (25°C, pH 7); 0.34 mM for L-lactate (4°C, pH 7); 0.94 mM for L-lactate (25°C, pH 7)
kcat: 0.52 s-1 for O2 (4°C, pH 7); 0.52 s-1 for L-lactate (4°C, pH 7); 4.7 s-1 for O2 (25°C, pH 7); 4.7 s-1 for L-lactate (25°C, pH 7)
kcat/KM: 1400 mM-1 s-1 for O2 (4°C, pH 7); 1800 mM-1 s-1 for O2 (25°C, pH 7)
Specific activity: 210 µmol/min/mg
Molecular weight: 80000 Da (gel filtration)
Storage: -20°C, lyophilized powder containing 70-80% sucrose, stable for more than a year
Cloning: expression in Escherichia coli

Massey, V.; Ghisla, S.; Kieschke, K. Studies on the reaction mechanism of lactate oxidase. Formation of two covalent flavin-substrate adducts on reaction with glycollate (1980), J. Biol. Chem., 255, 2796-2806.
Organisms: Mycolicibacterium smegmatis
Substrates and products: glycolate + O2 -> glyoxylate + H2O2 (the catalytic adduct is formed by hydrogen abstraction from the re-face of glycolate); glyoxalate + O2 -> oxalate + H2O2
kcat: 0.33 s-1 for glycolate (pH 7.0); 1.1 s-1 for O2 (pH 7.0)
pH optimum: 7 (assay at)

Yorita, K.; Aki, K.; Ohkuma-Soyejima, T.; Kokubo, T.; Misaki, H.; Massey, V. Conversion of L-lactate oxidase to a long chain alpha-hydroxyacid oxidase by site-directed mutagenesis of alanine 95 to glycine (1996), J. Biol. Chem., 271, 28300-28305.
Organisms: Aerococcus viridans
Substrates and products: 2-hydroxy-3-methylvalerate + O2 -> ? (A95G-mutant); 2-hydroxybutyrate + O2 -> ? (wild-type and A95G-mutant); 2-hydroxyisovalerate + O2 -> ? (A95G-mutant); 2-hydroxyvalerate + O2 -> ? (wild-type and A95G-mutant); DL-glycerate + O2 <=> ?; L-2-hydroxy-beta-methylvalerate + 2,6-dichlorophenolindophenol -> 3-methyl-2-oxopentanoate + reduced 2,6-dichlorophenolindophenol; L-alpha-hydroxy-isovalerate + O2 <=> 3-methyl-2-oxobutanoate + H2O2; L-mandelate + O2 -> ? (A95G-mutant is also reactive)
Cofactors: FMN
KM: 0.3 mM for L-Mandelate; 0.87 mM for (S)-lactate; 5 mM for DL-glycerate; 5.5 mM for DL-alpha-hydroxy-n-valerate; 6.75 mM for (S)-lactate (A95G mutant); 10 mM for DL-alpha-hydroxy-n-valerate (A95G mutant); 18 mM for DL-alpha-hydroxy-n-butyrate; 20 mM for L-Mandelate (A95G mutant); 27 mM for DL-alpha-hydroxy-n-butyrate (A95G mutant); 53 mM for DL-glycerate (A95G mutant); 125 mM for L-alpha-hydroxy-isovalerate (A95G mutant); 140 mM for L-alpha-hydroxy-beta-methylvalerate (A95G mutant)
Variants: A95G (much enhanced oxidase activity with longer chain L-alpha-hydroxyacids such as alpha-hydroxy-n-butyric acid, alpha-hydroxy-n-valeric acid and L-mandelic acid)
Cloning: expressed in Escherichia coli DH1

Wang, W.J.; Huang, J.Q.; Yang, C.; Huang, J.J.; Li, M.Q. The recognition of glycolate oxidase apoprotein with flavin analogs in higher plants (2004), Acta Biochim. Biophys. Sin., 36, 290-296.
Organisms: Brassica rapa subsp. oleifera, Carica papaya, Cucumis sativus, Nicotiana tabacum, Oryza sativa, Spinacia oleracea, Triticum aestivum, Vigna unguiculata, Zea mays
Substrates and products: glycolate + O2 -> glyoxylate + H2O2 [Triticum aestivum, Spinacia oleracea, Zea mays, Nicotiana tabacum, Cucumis sativus, Oryza sativa, Vigna unguiculata, Brassica rapa subsp. oleifera, Carica papaya]
Cofactors: FAD (both FMN and FAD, with FAD 29% of the activity with FMN) [Oryza sativa]; FAD (both FMN and FAD, with FAD 36.4% of the activity with FMN) [Vigna unguiculata]; FAD (both FMN and FAD, with FAD 45.5% of the activity with FMN) [Carica papaya]; FAD (both FMN and FAD, with FAD 46.8% of the activity with FMN) [Brassica rapa subsp. oleifera]; FAD (both FMN and FAD, with FAD 47.4% of the activity with FMN) [Triticum aestivum]; FAD (both FMN and FAD, with FAD 51.7% of the activity with FMN) [Zea mays]; FAD (both FMN and FAD, with FAD 53.6% of the activity with FMN) [Nicotiana tabacum]; FAD (both FMN and FAD, with FAD 67% of the activity with FMN) [Cucumis sativus]; FAD (both FMN and FAD, with FAD 71.1% of the activity with FMN) [Spinacia oleracea]; FMN (both FMN and FAD, with FAD 29% of the activity with FMN) [Oryza sativa]; FMN (both FMN and FAD, with FAD 36.4% of the activity with FMN) [Vigna unguiculata]; FMN (both FMN and FAD, with FAD 45.5% of the activity with FMN) [Carica papaya]; FMN (both FMN and FAD, with FAD 46.8% of the activity with FMN) [Brassica rapa subsp. oleifera]; FMN (both FMN and FAD, with FAD 47.7% of the activity with FMN) [Triticum aestivum]; FMN (both FMN and FAD, with FAD 51.7% of the activity with FMN) [Zea mays]; FMN (both FMN and FAD, with FAD 53.6% of the activity with FMN) [Nicotiana tabacum]; FMN (both FMN and FAD, with FAD 67% of the activity with FMN) [Cucumis sativus]; FMN (both FMN and FAD, with FAD 71.1% of the activity with FMN) [Spinacia oleracea]; no cofactor: riboflavin [Triticum aestivum, Spinacia oleracea, Zea mays, Nicotiana tabacum, Cucumis sativus, Oryza sativa, Vigna unguiculata, Brassica rapa subsp. oleifera, Carica papaya]
Inhibitors (-): phosphate (competitive) [Brassica rapa subsp. oleifera, Carica papaya, Cucumis sativus, Nicotiana tabacum, Oryza sativa, Spinacia oleracea, Triticum aestivum, Vigna unguiculata, Zea mays]
Source tissue: leaf [Triticum aestivum, Spinacia oleracea, Zea mays, Nicotiana tabacum, Cucumis sativus, Oryza sativa, Vigna unguiculata, Brassica rapa subsp. oleifera, Carica papaya]

Recalcati, S.; Tacchini, L.; Alberghini, A.; Conte, D.; Cairo, G. Oxidative stress-mediated down-regulation of rat hydroxyacid oxidase 1, a liver-specific peroxisomal enzyme (2003), Hepatology, 38, 1159-1166.
Organisms: Rattus norvegicus
Specific activity: decrease of enzyme activity upon oxidative stress induced by glutathione depletion or postischemic perfusion
Source tissue: liver
Application: medicine (decrease of enzyme activity upon oxidative stress induced by glutathione depletion or postischemic perfusion, down-regulation of enzyme as mechanism to prevent excessive H2O2 formation in liver peroxisome)

Popov, V.N.; Dmitrieva, E.A.; Eprintsev, A.T.; Igamberdiev, A.U. Glycolate oxidase isoforms are distributed between the bundle sheath and mesophyll tissues of maize leaves (2003), J. Plant Physiol., 160, 851-857.
Organisms: Zea mays
Substrates and products: glycolate + O2 -> glyoxylate + H2O2
Activators (+): isocitrate (strong, bundle sheath isoform, slight, mesophyll isoform); succinate (strong, bundle sheath isoform)
Inhibitors (-): succinate (mesophyll isoform)
KM: mesophyll isoform shows higher affinity for glycolate than bundle sheath isoform
Specific activity: 0.45 µmol/min/mg (pH 7.5, 25°C, mesophyll isoform); 0.55 µmol/min/mg (pH 7.5, 25°C, bundle sheath isoform)
Source tissue: leaf (mesophyll and bundle sheath)
pH optimum: 7.3 (bundle sheath isoform); 7.5 (mesophyll isoform)

Jin, J.; Tan, T.; Wang, H.; Su, G. The expression of spinach glycolate oxidase (GO) in E. coli and the application of GO in the production of glyoxylic acid (2003), Mol. Biotechnol., 25, 207-214.
Organisms: Spinacia oleracea
Application: synthesis (optimization of enzyme expression in Escherichia coli for production glyoxylate in culture medium)

Zhang, J.; Xing, G.M.; Yan, Z.Y.; Li, Z.X. beta-N-Oxalyl-L-a,b-diaminopropionic acid protects the activity of glycolate oxidase in Lathyrus sativus seedlings under high light (2003), Russ. J. Plant Physiol., 50, 618-622.
Organisms: Lathyrus sativus
Source tissue: leaf of seedling
Organism: correlation of enzyme activity with content of beta-N-oxalyl-L-alpha,beta-diaminopropionic acid under high light treatment

Seki, M.; Iida, K.; Saito, M.; Nakayama, H.; Yoshida, S. Hydrogen peroxide production in Streptococcus pyogenes: involvement of lactate oxidase and coupling with aerobic utilization of lactate (2004), J. Bacteriol., 186, 2046-2051.
Organisms: Streptococcus pyogenes
Natural substrates and products: (S)-lactate + O2 -> acetate + CO2 + H2O
Substrates and products: (S)-lactate + O2 -> acetate + CO2 + H2O (glucose-repressible lactate oxidase is likely responsible for H2O2 production)
Localisation: membrane (membrane associated)

Streitenberger, S.A.; Lopez-Mas, J.A.; Sanchez-Ferrer, A.; Garcia-Carmona, F. A study on the kinetic mechanism of apoenzyme reconstitution from Aerococcus viridans lactate oxidase (2003), J. Enzyme Inhib. Med. Chem., 18, 285-288.
Organisms: Aerococcus viridans
Natural substrates and products: (S)-lactate + O2 -> acetate + CO2 + H2O
Cofactors: FMN (flavoprotein)
Subunits: tetramer

Umena, Y.; Yorita, K.; Matsuoka, T.; Abe, M.; Kita, A.; Fukui, K.; Tsukihara, T.; Morimoto, Y. Crystallization and preliminary X-ray diffraction study of L-lactate oxidase (LOX), R181M mutant, from Aerococcus viridans (2005), Acta Crystallogr. Sect. F, 61, 439-441.
Organisms: Aerococcus viridans
Crystal structure: hanging-drop or sitting-drop vapour diffusion method, 2.44 A resolution, large diffracting crystals of LOXR181M are obtained. LOX-R181M crystals belong to the tetragonal space group I422, with unit-cell parameters a = b = 192.632 A, c= 200.263 A, alpha = beta = gamma =90°. There are four monomers in the asymmetric unit

Leiros, I.; Wang, E.; Rasmussen, T.; Oksanen, E.; Repo, H.; Petersen, S.B.; Heikinheimo, P.; Hough, E. The 2.1 A structure of Aerococcus viridans L-lactate oxidase (LOX) (2006), Acta Crystallogr. Sect. F, F62, 1185-1190.
Organisms: Aerococcus viridans
Cofactors: FMN
Crystal structure: sitting-drop vapour-diffusion method, determination of structure at 2.1 A resolution

Umena, Y.; Yorita, K.; Matsuoka, T.; Kita, A.; Fukui, K.; Morimoto, Y. The crystal structure of L-lactate oxidase from Aerococcus viridans at 2.1 A resolution reveals the mechanism of strict substrate recognition (2006), Biochem. Biophys. Res. Commun., 350, 249-256.
Organisms: Aerococcus viridans
Crystal structure: sitting-drop vapor diffusion technique. Crystal structure of wild-type enzyme at 2.1 A resolution. Space group I422 of unit-cell parameters a = b = 191.096 A, c = 194.497 A and alpha = beta = gamma = 90° with four monomers per asymmetric unit

Cunane, L.M.; Barton, J.D.; Chen, Z.W.; Le, K.H.; Amar, D.; Lederer, F.; Mathews, F.S. Crystal structure analysis of recombinant rat kidney long chain hydroxy acid oxidase (2005), Biochemistry, 44, 1521-1531.
Organisms: Rattus norvegicus
Reaction and mechanism: an (S)-2-hydroxy carboxylate + O2 = a 2-oxo carboxylate + H2O2 (the catalytic residue is Phe23, reaction mechanism)
Substrates and products: L-2-hydroxy octanoate + O2 -> 2-oxo-octanoate + H2O2; L-2-hydroxy palmitate + O2 -> 2-oxo-palmitate + H2O2; L-lactate + O2 -> pyruvate + H2O2; mandelate + O2 -> phenylpyruvate + H2O2 (oxidation of an L-2-hydroxy acid to a 2-oxoacid, model for the binding of L-mandelate into the active site, overview)
Cofactors: FMN (dependent on)
KM: steady-state kinetics; 0.046 mM for L-2-hydroxy octanoate; 1.36 mM for L-2-hydroxy palmitate
kcat: 0.34 s-1 for L-2-hydroxy palmitate; 0.99 s-1 for L-2-hydroxy octanoate
Localisation: peroxisome
Source tissue: kidney
Subunits: structure analysis, modelling, the enzyme shows the same beta8alpha8 TIM barrel structure as other structurally characterized family members of the FMN-dependent enzyme family
Crystal structure: sitting drop vapor diffusion method, 0.005 ml of protein solution containing 10 mg/ml protein in 0.1 M Tris, pH 7.5, mixed with the same volume of reservoir solution containing 0.4 M sodium acetate and 0.2 M sodium citrate, pH 6.5, equilibration at 4°C, soaking of crystals in 25% glycerol-containing reservoir solution, X-ray diffraction structure determination and analysis at 2.3 A resolution

Minagawa, H.; Yoshida, Y.; Kenmochi, N.; Furuichi, M.; Shimada, J.; Kaneko, H. Improving the thermal stability of lactate oxidase by directed evolution (2007), Cell. Mol. Life Sci., 64, 77-81.
Organisms: Aerococcus viridans
Substrates and products: (S)-lactate + O2 -> acetate + CO2 + H2O
KM: 0.529 mM for (S)-lactate (25°C, wild-type enzyme); 0.863 mM for (S)-lactate (35°C, wild-type enzyme); 24.3 mM for (S)-lactate (25°C, mutant enzyme E160G/V198I); 25.5 mM for (S)-lactate (25°C, mutant enzyme E160G/V198I/G36S/T103S/A232S/F277Y); 47.6 mM for (S)-lactate (35°C, mutant enzyme E160G/V198I/G36S/T103S/A232S/F277Y); 50.7 mM for (S)-lactate (35°C, mutant enzyme E160G/V198I)
Variants: E160G/V198I (the half-life of the mutant lactate oxidase at 70°C is about 18times that of the wild-type enzyme. Km-value for (S)-lactate at 25°C is 46fold higher than wild-type value, Km-value for (S)-lactate at 25°C is 59fold higher than wild-type value); E160G/V198I/G36S/T103S/A232S/F277Y (the half-life of the mutant lactate oxidase at 70°C is about 2 times that of E160G/V198I mutant and about 36 times that of the wild-type enzyme. Km-value for (S)-lactate at 25°C is 48fold higher than wild-type value, Km-value for (S)-lactate at 25°C is 55fold higher than wild-type value. Mutant is obtained by direct evolution)
Thermal stability: 70 °C (t1/2: 1.7 min for wild-type enzyme, 30.3 min for mutant enzyme E160G/V198I, 61.4 min for mutant enzyme E160G/V198I/G36S/T103S/A232S/F277Y)
Cloning: expression in Escherichia coli

Lau, W.W.; Armbrust, E.V. Detection of glycolate oxidase gene glcD diversity among cultured and environmental marine bacteria (2006), Environ. Microbiol., 8, 1688-1702.
Organisms: Oceanimonas doudoroffii, Pseudomonas stutzeri, Roseobacter sp.
Source tissue: culture condition:glycolate-grown cell [Pseudomonas stutzeri, Oceanimonas doudoroffii, Roseobacter sp.]; influence of growth conditions on enzyme expression, overview [Pseudomonas stutzeri, Oceanimonas doudoroffii, Roseobacter sp.]
Subunits: gene glcD encodes the D-subunit of the glycolate oxidase [Pseudomonas stutzeri, Oceanimonas doudoroffii, Roseobacter sp.]
Cloning: gene glcD, DNA sequence determination, analysis, and comparison, phylogenetic analysis [Pseudomonas stutzeri, Oceanimonas doudoroffii, Roseobacter sp.]

Zhou, F.; Wu, G.; Deng, W.; Pu, Y.; Wei, C.; Li, Y. Interaction of rice dwarf virus outer capsid P8 protein with rice glycolate oxidase mediates relocalization of P8 (2007), FEBS Lett., 581, 34-40.
Organisms: Oryza sativa
Natural substrates and products: interaction of Rice dwarf virus, RDV, outer capsid P8 protein with rice glycolate oxidase mediates relocalization of P8, GOX may play important roles in RDV targeting into the replication site of host cells, overview
Localisation: peroxisome; peroxisome (confocal immunofluorescence microscopy reveals that capsid protein P8 is colocalized with GOX in peroxisomes)
Variants: co-expression of GOX with capsid protein P8 targets capsid protein P8 into peroxisomes: time course analysis demonstrates that the localization of capsid protein P8 in peroxisomes of Spodoptera frugiperda cells, co-expressing capsid protein P8 and GOX, changes from diffuse to discrete, punctuate inclusions during expression from 24 to 48 h post inoculation; yeast two-hybrid and co-immunoprecipitation assays indicate that capsid protein P8, an outer capsid protein of Rice dwarf phytoreovirus (RDV), interacts with rice glycolate oxidase (GOX)
Cloning: co-expression of the enzyme with the Rice dwarf virus, RDV, outer capsid P8 protein in Spodoptera frugiperda cells, the localization of P8 in Spodoptera frugiperda cells changed from diffuse to discrete, punctuate inclusions during expression from 24 to 48 h post inoculation, coexpression of GOX with P8 may target P8 into peroxisomes, which serve as replication sites for a number of viruses
Application: molecular biology (the interaction of capsid protein P8 with the GOX of host cells leads to translocation of capsid protein P8 into peroxisomes. The interaction between capsid protein P8 and GOX plays important roles in Rice dwarf phytoreovirus targeting into the replication site of host cells)

Zhou, S.; Chen, F.; Nahashon, S.; Chen, T. Cloning and characterization of glycolate oxidase and NADH-dependent hydroxypyruvate reductase genes in Pachysandra terminalis (2006), HortScience, 41, 1226-1230.
Organisms: Pachysandra terminalis
Natural substrates and products: the enzyme is involved in the photorespiration process
Cofactors: FMN (the enzyme contains a GOX-like-riboflavin-5'-phosphate conserved domain)
Localisation: peroxisome (the enzyme contains a peroxisomal targeting signale -ARL)
Cloning: DNA and amino acid sequence determination and analysis, quantitative expression analysis, the gene contains a GOX-like-riboflavin-5'-phosphate conserved domain and a predicted adenosine-5'-(a-thio)diphospho-5'-ribofuranosylnicotinamide NAD binding domain

Eprintsev, A.T.; Iventev, A.N.; Popov, V.N. Distribution and properties of glycolate oxidase from bundle sheath and mesophyll cells of green amaranth leaves (Amaranthus retroflecsus) (2005), Russ. J. Plant Physiol., 52, 553-558.
Organisms: Amaranthus retroflexus
Natural substrates and products: glycolate + O2 -> glyoxylate + H2O2
Cofactors: FMN
Activators (+): isocitrate
Inhibitors (-): succinate
KM: 0.02 mM for glycolate (pH 7.5, mesophyll cell isozyme); 0.058 mM for glycolate (pH 7.5, bundle sheath cell isozyme)
Specific activity: 0.55 µmol/min/mg (purified mesophyll cell isozyme); 0.62 µmol/min/mg (purified whole leaf enzyme); 1.33 µmol/min/mg (purified bundle sheath cell isozyme)
Localisation: peroxisome
Source tissue: bundle sheath (main location of the enzyme activity); leaf (from 18-days-old seedlings); mesophyll; one isoform is located in bundle sheath cells, the second isozyme has dual location, and the third one is located in mesophyll cells; seedling
Subunits: x * 44000, bundle sheath cell isozyme, SDS-PAGE, x * 37000, mesophyll cell isozyme, SDS-PAGE
Molecular weight: 37000 Da (x * 44000, bundle sheath cell isozyme, SDS-PAGE, x * 37000, mesophyll cell isozyme, SDS-PAGE); 44000 Da (x * 44000, bundle sheath cell isozyme, SDS-PAGE, x * 37000, mesophyll cell isozyme, SDS-PAGE)
Purification: tissue-specific isozymes from leaves 63.5fold by ammonium sulfate fractionation, gel filtration, and anion exchange chromatography, bundle sheath cell isozyme and mesophyll cell isozyme to homogeneity

Enzyme: EC 1.1.3.15: (S)-2-hydroxy-acid oxidase.
Nakano 1966, Names used: L-amino acid oxidase
Robinson 1962, Protein: pig
Frigerioo 1958, Protein: spinach
Streitenberger 2001, Protein: strain ATCC 11563
Sztajer 1996, Protein: strain DSM 10452
Maeda-Yorita 1995, Names used: L-lactate monooxygenase
Recalcati 2003, Protein: suffering chronic dietary iron overload
Popov 2003, Protein: mesophyll and bundle sheath isoforms
Jin 2003, Protein: expression in Escherichia coli
Cunane 2005, Protein: Hao2 (Q07523)
Cunane 2005, Names used: LCHAO; long chain hydroxy acid oxidase; the enzyme belongs to the FMN-dependent enzyme family
Lau 2006, Protein: gene glcD [Oceanimonas doudoroffii, Pseudomonas stutzeri, Roseobacter sp.]
Lau 2006, Names used: glycolate oxidase [Pseudomonas stutzeri, Oceanimonas doudoroffii, Roseobacter sp.]
Zhou 2007, Names used: glycolate oxidase; GOX
Zhou 2006, Protein: Q19U05
Zhou 2006, Names used: glycolate oxidase; GOX
Eprintsev 2005, Protein: green amaranth
Eprintsev 2005, Names used: glycolate oxidase; GO